MNXR179815: R_1_4_alpha_D_Glucan_1_4_alpha_D_glucan_4_alpha_D_glycosyltransferase

Reaction: alpha-maltose (MNXM1106002) = D-glucose (MNXM1364061) + Amylose (MNXM727744)
Mass and charge balanced.
Compounds:
- alpha-maltose (MNXM1106002; chebi:18167), C12H22O11, charge 0, SMILES OC[C@H]1O[C@H](O[C@H]2[C@H](O)[C@@H](O)[C@@H](O)O[C@@H]2CO)[C@H](O)[C@@H](O)[C@@H]1O
- D-glucose (MNXM1364061; chebi:4167), C6H12O6, charge 0, SMILES OC[C@H]1OC(O)[C@H](O)[C@@H](O)[C@@H]1O
- Amylose (MNXM727744; seedM:cpd11735), C6H10O5*2, charge 0, SMILES [*]O[C@H]1O[C@H](CO)[C@@H]([*])[C@H](O)[C@H]1O

The same reaction in each source database:
- ModelSEED rxn31468 (R_1_4_alpha_D_Glucan_1_4_alpha_D_glucan_4_alpha_D_glycosyltransferase; R_R05196_c): alpha-Maltose = D-Glucose + Amylose
- ModelSEED rxn31469 (R_1_4_alpha_D_Glucan_1_4_alpha_D_glucan_4_alpha_D_glycosyltransferase; R_R05196_p): alpha-Maltose = D-Glucose + Amylose
